Organism: Mus musculus
Source: miRTarBase
Content: experimentally tested microRNA to target interactions; genes are those of the organism named

Weak evidence from HITS-CLIP聽, PMID 24038734 (1):
Igfbp4

microRNA: hsa-miR-1255a
